Coenzyme F420 biosynthesis in Mycolicibacterium paratuberculosis (strain ATCC BAA-968 / K-10) (Mycobacterium paratuberculosis)

Class: Cofactor biosynthesis

Member: Phosphoenolpyruvate transferase, gene fbiA (MAP_3374), UniProt Q73UJ4, EC 2.7.8.28
  enolpyruvoyl-2-diphospho-5'-guanosine + 7,8-didemethyl-8-hydroxy-5-deazariboflavin = dehydro coenzyme F420-0 + GMP + H(+) [RHEA:27510]
  Cofactors: Mg(2+)
  Evidence for the pathway: by sequence model
Member: Bifunctional F420 biosynthesis protein FbiB, gene fbiB (MAP_3375), UniProt Q73UJ3, EC 6.3.2.31, 6.3.2.34, 1.3.8.17
  oxidized coenzyme F420-0 + GTP + L-glutamate = oxidized coenzyme F420-1 + GDP + phosphate + H(+) [RHEA:30555]
  oxidized coenzyme F420-1 + GTP + L-glutamate = oxidized coenzyme F420-2 + GDP + phosphate + H(+) [RHEA:30523]
  oxidized coenzyme F420-(gamma-L-Glu)(n) + GTP + L-glutamate = oxidized coenzyme F420-(gamma-L-Glu)(n+1) + GDP + phosphate + H(+) [RHEA:51236]
  oxidized coenzyme F420-0 + FMN + H(+) = dehydro coenzyme F420-0 + FMNH2 [RHEA:60360]
  Cofactors: Mg(2+), Mn(2+), K(+)
  Function: Bifunctional enzyme that catalyzes the GTP-dependent successive addition of multiple gamma-linked L-glutamates to the L-lactyl phosphodiester of 7,8-didemethyl-8-hydroxy-5-deazariboflavin (F420-0) to form polyglutamated F420 derivatives, and the FMNH2-dependent reduction of dehydro-F420-0 to form F420-0.
  Evidence for the pathway: by sequence model
Member: Phosphoenolpyruvate guanylyltransferase, gene fbiD (MAP_3021), UniProt Q73VJ2, EC 2.7.7.105
  phosphoenolpyruvate + GTP + H(+) = enolpyruvoyl-2-diphospho-5'-guanosine + diphosphate [RHEA:30519]
  Function: Guanylyltransferase that catalyzes the activation of phosphoenolpyruvate (PEP) as enolpyruvoyl-2-diphospho-5'-guanosine, via the condensation of PEP with GTP. It is involved in the biosynthesis of coenzyme F420, a hydride carrier cofactor.
  Evidence for the pathway: by sequence model
